# ESCRT-II complex

Organism: Homo sapiens

## Subunits
Vacuolar-sorting protein SNF8 (SNF8, UniProt Q96H20). Component of the endosomal sorting complex required for transport II (ESCRT-II), which is required for multivesicular body (MVB) formation and sorting of endosomal cargo proteins into MVBs. The MVB pathway mediates delivery of transmembrane proteins into the lumen of the lysosome for degradation. The ESCRT-II complex is probably involved in the recruitment of the ESCRT-III complex. The ESCRT-II complex may also play a role in transcription regulation by participating in derepression of transcription by RNA polymerase II, possibly via its interaction with ELL. Required for degradation of both endocytosed EGF and EGFR, but not for the EGFR ligand-mediated internalization. It is also required for the degradation of CXCR4.
Vacuolar protein-sorting-associated protein 25 (VPS25, UniProt Q9BRG1). Component of the ESCRT-II complex (endosomal sorting complex required for transport II), which is required for multivesicular body (MVB) formation and sorting of endosomal cargo proteins into MVBs. The MVB pathway mediates delivery of transmembrane proteins into the lumen of the lysosome for degradation. The ESCRT-II complex is probably involved in the recruitment of the ESCRT-III complex. The ESCRT-II complex may also play a role in transcription regulation, possibly via its interaction with ELL. The ESCRT-II complex may be involved in facilitating the budding of certain RNA viruses.
Vacuolar protein-sorting-associated protein 36 (VPS36, UniProt Q86VN1). Component of the ESCRT-II complex (endosomal sorting complex required for transport II), which is required for multivesicular bodies (MVBs) formation and sorting of endosomal cargo proteins into MVBs. The MVB pathway mediates delivery of transmembrane proteins into the lumen of the lysosome for degradation. The ESCRT-II complex is probably involved in the recruitment of the ESCRT-III complex. Its ability to bind ubiquitin probably plays a role in endosomal sorting of ubiquitinated cargo proteins by ESCRT complexes. The ESCRT-II complex may also play a role in transcription regulation, possibly via its interaction with ELL. Binds phosphoinosides such as PtdIns(3,4,5)P3.